Benzo(a)pyrene (part 9 of 18)
Mus musculus, Comparative Toxicogenomics Database, MeSH D001564

- Benzo(a)pyrene promotes the reaction [AHR protein binds to MAST1 promoter] (PMID 19654925)
- Benzo(a)pyrene promotes the reaction [AHR protein binds to MC1R promoter] (PMID 19654925)
- Benzo(a)pyrene promotes the reaction [AHR protein binds to MCM2 promoter] (PMID 19654925)
- Benzo(a)pyrene promotes the reaction [AHR protein binds to MED1 promoter] (PMID 19654925)
- Benzo(a)pyrene promotes the reaction [AHR protein binds to MEIS3 promoter] (PMID 19654925)
- Benzo(a)pyrene promotes the reaction [AHR protein binds to MFRP promoter] (PMID 19654925)
- Benzo(a)pyrene promotes the reaction [AHR protein binds to MGMT promoter] (PMID 19654925)
- Benzo(a)pyrene promotes the reaction [AHR protein binds to MGP promoter] (PMID 19654925)
- Benzo(a)pyrene promotes the reaction [AHR protein binds to MIDN promoter] (PMID 19654925)
- Benzo(a)pyrene promotes the reaction [AHR protein binds to MKNK2 promoter] (PMID 19654925)
- Benzo(a)pyrene promotes the reaction [AHR protein binds to MLXIPL promoter] (PMID 19654925)
- Benzo(a)pyrene promotes the reaction [AHR protein binds to MLX promoter] (PMID 19654925)
- Benzo(a)pyrene promotes the reaction [AHR protein binds to MMP2 promoter] (PMID 19654925)
- Benzo(a)pyrene promotes the reaction [AHR protein binds to MOB3C promoter] (PMID 19654925)
- Benzo(a)pyrene promotes the reaction [AHR protein binds to MOBP promoter] (PMID 19654925)
- Benzo(a)pyrene promotes the reaction [AHR protein binds to MPP2 promoter] (PMID 21995607)
- Benzo(a)pyrene promotes the reaction [AHR protein binds to MPV17L2 promoter] (PMID 19654925)
- Benzo(a)pyrene promotes the reaction [AHR protein binds to MRGPRA6 promoter] (PMID 19654925)
- Benzo(a)pyrene promotes the reaction [AHR protein binds to MRPS36 promoter] (PMID 19654925)
- Benzo(a)pyrene promotes the reaction [AHR protein binds to MS4A3 promoter] (PMID 19654925)
- Benzo(a)pyrene promotes the reaction [AHR protein binds to MSTN promoter] (PMID 19654925)
- Benzo(a)pyrene promotes the reaction [AHR protein binds to MSTO1 promoter] (PMID 19654925)
- Benzo(a)pyrene promotes the reaction [AHR protein binds to MTUS1 promoter] (PMID 19654925)
- Benzo(a)pyrene promotes the reaction [AHR protein binds to MTX1 promoter] (PMID 19654925)
- Benzo(a)pyrene promotes the reaction [AHR protein binds to MTX2 promoter] (PMID 19654925)
- Benzo(a)pyrene promotes the reaction [AHR protein binds to MUS81 promoter] (PMID 19654925)
- Benzo(a)pyrene promotes the reaction [AHR protein binds to MXRA8 promoter] (PMID 19654925)
- Benzo(a)pyrene promotes the reaction [AHR protein binds to MYF5 promoter] (PMID 19654925)
- Benzo(a)pyrene promotes the reaction [AHR protein binds to MYH6 promoter] (PMID 19654925)
- Benzo(a)pyrene promotes the reaction [AHR protein binds to MYL6 promoter] (PMID 19654925)
- Benzo(a)pyrene promotes the reaction [AHR protein binds to MYL7 promoter] (PMID 19654925)
- Benzo(a)pyrene promotes the reaction [AHR protein binds to MYO9B promoter] (PMID 19654925)
- Benzo(a)pyrene promotes the reaction [AHR protein binds to MYOCD promoter] (PMID 19654925)
- Benzo(a)pyrene promotes the reaction [AHR protein binds to MYOC promoter] (PMID 19654925)
- Benzo(a)pyrene promotes the reaction [AHR protein binds to NAA10 promoter] (PMID 19654925)
- Benzo(a)pyrene promotes the reaction [AHR protein binds to NAA38 promoter] (PMID 19654925)
- Benzo(a)pyrene promotes the reaction [AHR protein binds to NADSYN1 promoter] (PMID 19654925)
- Benzo(a)pyrene promotes the reaction [AHR protein binds to NAGK promoter] (PMID 19654925)
- Benzo(a)pyrene promotes the reaction [AHR protein binds to NAGS promoter] (PMID 19654925)
- Benzo(a)pyrene promotes the reaction [AHR protein binds to NAT8L promoter] (PMID 19654925)
- Benzo(a)pyrene promotes the reaction [AHR protein binds to NCKAP5 promoter] (PMID 19654925)
- Benzo(a)pyrene promotes the reaction [AHR protein binds to NCLN promoter] (PMID 19654925)
- Benzo(a)pyrene promotes the reaction [AHR protein binds to NCR1 promoter] (PMID 19654925)
- Benzo(a)pyrene promotes the reaction [AHR protein binds to NDFIP2 promoter] (PMID 19654925)
- Benzo(a)pyrene promotes the reaction [AHR protein binds to NDUFA13 promoter] (PMID 19654925)
- Benzo(a)pyrene promotes the reaction [AHR protein binds to NECTIN1 promoter] (PMID 19654925)
- Benzo(a)pyrene promotes the reaction [AHR protein binds to NEFL promoter] (PMID 19654925)
- Benzo(a)pyrene promotes the reaction [AHR protein binds to NEIL2 promoter] (PMID 19654925)
- Benzo(a)pyrene promotes the reaction [AHR protein binds to NEK6 promoter] (PMID 19654925)
- Benzo(a)pyrene promotes the reaction [AHR protein binds to NELFB promoter] (PMID 19654925)
- Benzo(a)pyrene promotes the reaction [AHR protein binds to NEUROG1 promoter] (PMID 19654925)
- Benzo(a)pyrene promotes the reaction [AHR protein binds to NFATC2 promoter] (PMID 19654925)
- Benzo(a)pyrene promotes the reaction [AHR protein binds to NFE2L2 promoter] (PMID 21995607)
- Benzo(a)pyrene promotes the reaction [AHR protein binds to NHEJ1 promoter] (PMID 19654925)
- Benzo(a)pyrene promotes the reaction [AHR protein binds to NHERF4 promoter] (PMID 19654925)
- Benzo(a)pyrene promotes the reaction [AHR protein binds to NKAIN4 promoter] (PMID 19654925)
- Benzo(a)pyrene promotes the reaction [AHR protein binds to NODAL promoter] (PMID 19654925)
- Benzo(a)pyrene promotes the reaction [AHR protein binds to NOL6 promoter] (PMID 19654925)
- Benzo(a)pyrene promotes the reaction [AHR protein binds to NPAS4 promoter] (PMID 19654925)
- Benzo(a)pyrene promotes the reaction [AHR protein binds to NPFF promoter] (PMID 19654925)
- Benzo(a)pyrene promotes the reaction [AHR protein binds to NPM2 promoter] (PMID 19654925)
- Benzo(a)pyrene promotes the reaction [AHR protein binds to NPY4R promoter] (PMID 19654925)
- Benzo(a)pyrene promotes the reaction [AHR protein binds to NR2F2 promoter] (PMID 19654925)
- Benzo(a)pyrene promotes the reaction [AHR protein binds to NR5A1 promoter] (PMID 19654925)
- Benzo(a)pyrene promotes the reaction [AHR protein binds to NRF1 promoter] (PMID 19654925)
- Benzo(a)pyrene promotes the reaction [AHR protein binds to NSF promoter] (PMID 19654925)
- Benzo(a)pyrene promotes the reaction [AHR protein binds to NTN1 promoter] (PMID 19654925)
- Benzo(a)pyrene promotes the reaction [AHR protein binds to NTNG2 promoter] (PMID 19654925)
- Benzo(a)pyrene promotes the reaction [AHR protein binds to NUDT18 promoter] (PMID 19654925)
- Benzo(a)pyrene promotes the reaction [AHR protein binds to NUDT6 promoter] (PMID 19654925)
- Benzo(a)pyrene promotes the reaction [AHR protein binds to NUS1 promoter] (PMID 19654925)
- Benzo(a)pyrene promotes the reaction [AHR protein binds to NXPH3 promoter] (PMID 19654925)
- Benzo(a)pyrene promotes the reaction [AHR protein binds to NYX promoter] (PMID 19654925)
- Benzo(a)pyrene promotes the reaction [AHR protein binds to OAF promoter] (PMID 19654925)
- Benzo(a)pyrene promotes the reaction [AHR protein binds to OCEL1 promoter] (PMID 19654925)
- Benzo(a)pyrene promotes the reaction [AHR protein binds to OMT2B promoter] (PMID 19654925)
- Benzo(a)pyrene promotes the reaction [AHR protein binds to OPN1SW promoter] (PMID 19654925)
- Benzo(a)pyrene promotes the reaction [AHR protein binds to OPN4 promoter] (PMID 19654925)
- Benzo(a)pyrene promotes the reaction [AHR protein binds to OPRL1 promoter] (PMID 19654925)
- Benzo(a)pyrene promotes the reaction [AHR protein binds to OR10AK11 promoter] (PMID 19654925)
- Benzo(a)pyrene promotes the reaction [AHR protein binds to OR1AB2 promoter] (PMID 19654925)
- Benzo(a)pyrene promotes the reaction [AHR protein binds to OR2T29 promoter] (PMID 19654925)
- Benzo(a)pyrene promotes the reaction [AHR protein binds to OR2T6 promoter] (PMID 19654925)
- Benzo(a)pyrene promotes the reaction [AHR protein binds to OR4G17 promoter] (PMID 19654925)
- Benzo(a)pyrene promotes the reaction [AHR protein binds to OR52B2 promoter] (PMID 19654925)
- Benzo(a)pyrene promotes the reaction [AHR protein binds to OR5M12 promoter] (PMID 19654925)
- Benzo(a)pyrene promotes the reaction [AHR protein binds to OR5M13B promoter] (PMID 19654925)
- Benzo(a)pyrene promotes the reaction [AHR protein binds to OR5P57 promoter] (PMID 19654925)
- Benzo(a)pyrene promotes the reaction [AHR protein binds to ORAI2 promoter] (PMID 19654925)
- Benzo(a)pyrene promotes the reaction [AHR protein binds to ORC1 promoter] (PMID 19654925)
- Benzo(a)pyrene promotes the reaction [AHR protein binds to OSBPL10 promoter] (PMID 19654925)
- Benzo(a)pyrene promotes the reaction [AHR protein binds to OXCT2A promoter] (PMID 19654925)
- Benzo(a)pyrene promotes the reaction [AHR protein binds to PADI3 promoter] (PMID 19654925)
- Benzo(a)pyrene promotes the reaction [AHR protein binds to PADI6 promoter] (PMID 19654925)
- Benzo(a)pyrene promotes the reaction [AHR protein binds to PAFAH2 promoter] (PMID 19654925)
- Benzo(a)pyrene promotes the reaction [AHR protein binds to PAQR4 promoter] (PMID 19654925)
- Benzo(a)pyrene promotes the reaction [AHR protein binds to PARD3 promoter] (PMID 19654925)
- Benzo(a)pyrene promotes the reaction [AHR protein binds to PARP1 promoter] (PMID 19654925)
- Benzo(a)pyrene promotes the reaction [AHR protein binds to PARP6 promoter] (PMID 19654925)
- Benzo(a)pyrene promotes the reaction [AHR protein binds to PARS2 promoter] (PMID 19654925)
- Benzo(a)pyrene promotes the reaction [AHR protein binds to PAX8 promoter] (PMID 19654925)
- Benzo(a)pyrene promotes the reaction [AHR protein binds to PCDHB6 promoter] (PMID 19654925)
- Benzo(a)pyrene promotes the reaction [AHR protein binds to PCGF2 promoter] (PMID 19654925)
- Benzo(a)pyrene promotes the reaction [AHR protein binds to PCID2 promoter] (PMID 19654925)
- Benzo(a)pyrene promotes the reaction [AHR protein binds to PCNX3 promoter] (PMID 19654925)
- Benzo(a)pyrene promotes the reaction [AHR protein binds to PDAP1 promoter] (PMID 19654925)
- Benzo(a)pyrene promotes the reaction [AHR protein binds to PDCD1 promoter] (PMID 19654925)
- Benzo(a)pyrene promotes the reaction [AHR protein binds to PDE2A promoter] (PMID 19654925)
- Benzo(a)pyrene promotes the reaction [AHR protein binds to PDHA1 promoter] (PMID 19654925)
- Benzo(a)pyrene promotes the reaction [AHR protein binds to PDIA6 promoter] (PMID 19654925)
- Benzo(a)pyrene promotes the reaction [AHR protein binds to PEX14 promoter] (PMID 19654925)
- Benzo(a)pyrene promotes the reaction [AHR protein binds to PEX26 promoter] (PMID 19654925)
- Benzo(a)pyrene promotes the reaction [AHR protein binds to PHACTR4 promoter] (PMID 19654925)
- Benzo(a)pyrene promotes the reaction [AHR protein binds to PHB2 promoter] (PMID 19654925)
- Benzo(a)pyrene promotes the reaction [AHR protein binds to PHTF2 promoter] (PMID 19654925)
- Benzo(a)pyrene promotes the reaction [AHR protein binds to PIK3AP1 promoter] (PMID 19654925)
- Benzo(a)pyrene promotes the reaction [AHR protein binds to PIK3R1 promoter] (PMID 19654925)
- Benzo(a)pyrene promotes the reaction [AHR protein binds to PITPNM2 promoter] (PMID 19654925)
- Benzo(a)pyrene promotes the reaction [AHR protein binds to PITX3 promoter] (PMID 19654925)
- Benzo(a)pyrene promotes the reaction [AHR protein binds to PLA2G3 promoter] (PMID 19654925)
- Benzo(a)pyrene promotes the reaction [AHR protein binds to PLCD1 promoter] (PMID 19654925)
- Benzo(a)pyrene promotes the reaction [AHR protein binds to PLEC promoter] (PMID 19654925)
- Benzo(a)pyrene promotes the reaction [AHR protein binds to PLOD3 promoter] (PMID 19654925)
- Benzo(a)pyrene promotes the reaction [AHR protein binds to PLPP1 promoter] (PMID 19654925)
- Benzo(a)pyrene promotes the reaction [AHR protein binds to PLXNA3 promoter] (PMID 19654925)
- Benzo(a)pyrene promotes the reaction [AHR protein binds to PMM1 promoter] (PMID 19654925)
- Benzo(a)pyrene promotes the reaction [AHR protein binds to PNCK promoter] (PMID 19654925)
- Benzo(a)pyrene promotes the reaction [AHR protein binds to PNLIPRP2 promoter] (PMID 19654925)
- Benzo(a)pyrene promotes the reaction [AHR protein binds to PNMT promoter] (PMID 19654925)
- Benzo(a)pyrene promotes the reaction [AHR protein binds to PNPLA1 promoter] (PMID 19654925)
- Benzo(a)pyrene promotes the reaction [AHR protein binds to PNPT1 promoter] (PMID 19654925)
- Benzo(a)pyrene promotes the reaction [AHR protein binds to PNRC2 promoter] (PMID 19654925)
- Benzo(a)pyrene promotes the reaction [AHR protein binds to POGK promoter] (PMID 19654925)
- Benzo(a)pyrene promotes the reaction [AHR protein binds to POLR1B promoter] (PMID 19654925)
- Benzo(a)pyrene promotes the reaction [AHR protein binds to POLR1C promoter] (PMID 19654925)
- Benzo(a)pyrene promotes the reaction [AHR protein binds to POLR2A promoter] (PMID 19654925)
- Benzo(a)pyrene promotes the reaction [AHR protein binds to POU4F2 promoter] (PMID 19654925)
- Benzo(a)pyrene promotes the reaction [AHR protein binds to PPL promoter] (PMID 19654925)
- Benzo(a)pyrene promotes the reaction [AHR protein binds to PPM1K promoter] (PMID 19654925)
- Benzo(a)pyrene promotes the reaction [AHR protein binds to PPP1CA promoter] (PMID 19654925)
- Benzo(a)pyrene promotes the reaction [AHR protein binds to PRAF2 promoter] (PMID 19654925)
- Benzo(a)pyrene promotes the reaction [AHR protein binds to PRKCD promoter] (PMID 19654925)
- Benzo(a)pyrene promotes the reaction [AHR protein binds to PRNP promoter] (PMID 19654925)
- Benzo(a)pyrene promotes the reaction [AHR protein binds to PROM2 promoter] (PMID 19654925)
- Benzo(a)pyrene promotes the reaction [AHR protein binds to PRPF6 promoter] (PMID 19654925)
- Benzo(a)pyrene promotes the reaction [AHR protein binds to PRPH promoter] (PMID 19654925)
- Benzo(a)pyrene promotes the reaction [AHR protein binds to PRSS50 promoter] (PMID 19654925)
- Benzo(a)pyrene promotes the reaction [AHR protein binds to PSTPIP2 promoter] (PMID 19654925)
- Benzo(a)pyrene promotes the reaction [AHR protein binds to PTCH2 promoter] (PMID 19654925)
- Benzo(a)pyrene promotes the reaction [AHR protein binds to PTF1A promoter] (PMID 19654925)
- Benzo(a)pyrene promotes the reaction [AHR protein binds to PTPRS promoter] (PMID 19654925)
- Benzo(a)pyrene promotes the reaction [AHR protein binds to QARS1 promoter] (PMID 19654925)
- Benzo(a)pyrene promotes the reaction [AHR protein binds to R74862 promoter] (PMID 19654925)
- Benzo(a)pyrene promotes the reaction [AHR protein binds to RAB1B promoter] (PMID 19654925)
- Benzo(a)pyrene promotes the reaction [AHR protein binds to RAB33A promoter] (PMID 19654925)
- Benzo(a)pyrene promotes the reaction [AHR protein binds to RAB4B promoter] (PMID 19654925)
- Benzo(a)pyrene promotes the reaction [AHR protein binds to RABAC1 promoter] (PMID 19654925)
- Benzo(a)pyrene promotes the reaction [AHR protein binds to RABIF promoter] (PMID 19654925)
- Benzo(a)pyrene promotes the reaction [AHR protein binds to RAC2 promoter] (PMID 19654925)
- Benzo(a)pyrene promotes the reaction [AHR protein binds to RAC3 promoter] (PMID 19654925)
- Benzo(a)pyrene promotes the reaction [AHR protein binds to RACGAP1 promoter] (PMID 19654925)
- Benzo(a)pyrene promotes the reaction [AHR protein binds to RAD54L2 promoter] (PMID 19654925)
- Benzo(a)pyrene promotes the reaction [AHR protein binds to RAD9A promoter] (PMID 19654925)
- Benzo(a)pyrene promotes the reaction [AHR protein binds to RAI14 promoter] (PMID 19654925)
- Benzo(a)pyrene promotes the reaction [AHR protein binds to RAMP3 promoter] (PMID 19654925)
- Benzo(a)pyrene promotes the reaction [AHR protein binds to RAP2B promoter] (PMID 19654925)
- Benzo(a)pyrene promotes the reaction [AHR protein binds to RCAN2 promoter] (PMID 19654925)
- Benzo(a)pyrene promotes the reaction [AHR protein binds to RCAN3 promoter] (PMID 19654925)
- Benzo(a)pyrene promotes the reaction [AHR protein binds to RCE1 promoter] (PMID 19654925)
- Benzo(a)pyrene promotes the reaction [AHR protein binds to REC8 promoter] (PMID 19654925)
- Benzo(a)pyrene promotes the reaction [AHR protein binds to REEP3 promoter] (PMID 19654925)
- Benzo(a)pyrene promotes the reaction [AHR protein binds to RELL2 promoter] (PMID 19654925)
- Benzo(a)pyrene promotes the reaction [AHR protein binds to RELT promoter] (PMID 19654925)
- Benzo(a)pyrene promotes the reaction [AHR protein binds to RGS3 promoter] (PMID 19654925)
- Benzo(a)pyrene promotes the reaction [AHR protein binds to RHBDL1 promoter] (PMID 19654925)
- Benzo(a)pyrene promotes the reaction [AHR protein binds to RHOBTB2 promoter] (PMID 19654925)
- Benzo(a)pyrene promotes the reaction [AHR protein binds to RHOT2 promoter] (PMID 19654925)
- Benzo(a)pyrene promotes the reaction [AHR protein binds to RHOX9 promoter] (PMID 19654925)
- Benzo(a)pyrene promotes the reaction [AHR protein binds to RHPN1 promoter] (PMID 19654925)
- Benzo(a)pyrene promotes the reaction [AHR protein binds to RIMS3 promoter] (PMID 19654925)
- Benzo(a)pyrene promotes the reaction [AHR protein binds to RIMS4 promoter] (PMID 19654925)
- Benzo(a)pyrene promotes the reaction [AHR protein binds to RMDN3 promoter] (PMID 19654925)
- Benzo(a)pyrene promotes the reaction [AHR protein binds to RNASE13 promoter] (PMID 19654925)
- Benzo(a)pyrene promotes the reaction [AHR protein binds to RNASEH1 promoter] (PMID 19654925)
- Benzo(a)pyrene promotes the reaction [AHR protein binds to RNH1 promoter] (PMID 19654925)
- Benzo(a)pyrene promotes the reaction [AHR protein binds to RNPEPL1 promoter] (PMID 19654925)
- Benzo(a)pyrene promotes the reaction [AHR protein binds to ROMO1 promoter] (PMID 19654925)
- Benzo(a)pyrene promotes the reaction [AHR protein binds to RPL36 promoter] (PMID 19654925)
- Benzo(a)pyrene promotes the reaction [AHR protein binds to RPL41 promoter] (PMID 19654925)
- Benzo(a)pyrene promotes the reaction [AHR protein binds to RPP38 promoter] (PMID 19654925)
- Benzo(a)pyrene promotes the reaction [AHR protein binds to RPS6KA2 promoter] (PMID 19654925)
- Benzo(a)pyrene promotes the reaction [AHR protein binds to RRP9 promoter] (PMID 19654925)
- Benzo(a)pyrene promotes the reaction [AHR protein binds to RSPH1 promoter] (PMID 19654925)
- Benzo(a)pyrene promotes the reaction [AHR protein binds to RTL5 promoter] (PMID 19654925)
- Benzo(a)pyrene promotes the reaction [AHR protein binds to RTL8C promoter] (PMID 19654925)
- Benzo(a)pyrene promotes the reaction [AHR protein binds to RTN1 promoter] (PMID 19654925)
- Benzo(a)pyrene promotes the reaction [AHR protein binds to RUNX1 promoter] (PMID 19654925)
- Benzo(a)pyrene promotes the reaction [AHR protein binds to RXFP3 promoter] (PMID 19654925)
- Benzo(a)pyrene promotes the reaction [AHR protein binds to S100A3 promoter] (PMID 19654925)
- Benzo(a)pyrene promotes the reaction [AHR protein binds to S1PR4 promoter] (PMID 19654925)
- Benzo(a)pyrene promotes the reaction [AHR protein binds to SALL4 promoter] (PMID 19654925)
- Benzo(a)pyrene promotes the reaction [AHR protein binds to SAMD5 promoter] (PMID 19654925)
- Benzo(a)pyrene promotes the reaction [AHR protein binds to SCD2 promoter] (PMID 19654925)
- Benzo(a)pyrene promotes the reaction [AHR protein binds to SCRIB promoter] (PMID 19654925)
- Benzo(a)pyrene promotes the reaction [AHR protein binds to SCRN2 promoter] (PMID 19654925)
- Benzo(a)pyrene promotes the reaction [AHR protein binds to SDR9C7 promoter] (PMID 19654925)
- Benzo(a)pyrene promotes the reaction [AHR protein binds to SEC14L4 promoter] (PMID 19654925)
- Benzo(a)pyrene promotes the reaction [AHR protein binds to SEC61A1 promoter] (PMID 19654925)
- Benzo(a)pyrene promotes the reaction [AHR protein binds to SECTM1B promoter] (PMID 19654925)
- Benzo(a)pyrene promotes the reaction [AHR protein binds to SELENOI promoter] (PMID 19654925)
- Benzo(a)pyrene promotes the reaction [AHR protein binds to SEMA3B promoter] (PMID 19654925)
- Benzo(a)pyrene promotes the reaction [AHR protein binds to SEMA4D promoter] (PMID 19654925)
- Benzo(a)pyrene promotes the reaction [AHR protein binds to SEMA4F promoter] (PMID 19654925)
- Benzo(a)pyrene promotes the reaction [AHR protein binds to SERINC2 promoter] (PMID 19654925)
- Benzo(a)pyrene promotes the reaction [AHR protein binds to SERPINA1F promoter] (PMID 19654925)
- Benzo(a)pyrene promotes the reaction [AHR protein binds to SERPINA3B promoter] (PMID 19654925)
- Benzo(a)pyrene promotes the reaction [AHR protein binds to SERPINA3N promoter] (PMID 19654925)
- Benzo(a)pyrene promotes the reaction [AHR protein binds to SERPINB13 promoter] (PMID 19654925)
- Benzo(a)pyrene promotes the reaction [AHR protein binds to SFPQ promoter] (PMID 19654925)
- Benzo(a)pyrene promotes the reaction [AHR protein binds to SGIP1 promoter] (PMID 19654925)
- Benzo(a)pyrene promotes the reaction [AHR protein binds to SH3PXD2B promoter] (PMID 19654925)
- Benzo(a)pyrene promotes the reaction [AHR protein binds to SHISA2 promoter] (PMID 19654925)
- Benzo(a)pyrene promotes the reaction [AHR protein binds to SKIC2 promoter] (PMID 19654925)
- Benzo(a)pyrene promotes the reaction [AHR protein binds to SLC12A3 promoter] (PMID 19654925)
- Benzo(a)pyrene promotes the reaction [AHR protein binds to SLC12A7 promoter] (PMID 19654925)
- Benzo(a)pyrene promotes the reaction [AHR protein binds to SLC22A12 promoter] (PMID 19654925)
- Benzo(a)pyrene promotes the reaction [AHR protein binds to SLC22A1 promoter] (PMID 19654925)
- Benzo(a)pyrene promotes the reaction [AHR protein binds to SLC25A19 promoter] (PMID 19654925)
- Benzo(a)pyrene promotes the reaction [AHR protein binds to SLC25A23 promoter] (PMID 19654925)
- Benzo(a)pyrene promotes the reaction [AHR protein binds to SLC27A2 promoter] (PMID 19654925)
- Benzo(a)pyrene promotes the reaction [AHR protein binds to SLC2A4 promoter] (PMID 19654925)
- Benzo(a)pyrene promotes the reaction [AHR protein binds to SLC2A5 promoter] (PMID 19654925)
- Benzo(a)pyrene promotes the reaction [AHR protein binds to SLC30A6 promoter] (PMID 19654925)
- Benzo(a)pyrene promotes the reaction [AHR protein binds to SLC34A3 promoter] (PMID 19654925)
- Benzo(a)pyrene promotes the reaction [AHR protein binds to SLC35D3 promoter] (PMID 19654925)
- Benzo(a)pyrene promotes the reaction [AHR protein binds to SLC37A2 promoter] (PMID 19654925)
- Benzo(a)pyrene promotes the reaction [AHR protein binds to SLC39A12 promoter] (PMID 19654925)
- Benzo(a)pyrene promotes the reaction [AHR protein binds to SLC44A1 promoter] (PMID 19654925)
- Benzo(a)pyrene promotes the reaction [AHR protein binds to SLC6A14 promoter] (PMID 19654925)
- Benzo(a)pyrene promotes the reaction [AHR protein binds to SLC9A1 promoter] (PMID 19654925)
- Benzo(a)pyrene promotes the reaction [AHR protein binds to SLC9A6 promoter] (PMID 19654925)
- Benzo(a)pyrene promotes the reaction [AHR protein binds to SLFN10 promoter] (PMID 19654925)
- Benzo(a)pyrene promotes the reaction [AHR protein binds to SLTM promoter] (PMID 19654925)
- Benzo(a)pyrene promotes the reaction [AHR protein binds to SLURP1 promoter] (PMID 19654925)
- Benzo(a)pyrene promotes the reaction [AHR protein binds to SNAP47 promoter] (PMID 19654925)
- Benzo(a)pyrene promotes the reaction [AHR protein binds to SNED1 promoter] (PMID 19654925)
- Benzo(a)pyrene promotes the reaction [AHR protein binds to SNRPA promoter] (PMID 19654925)
- Benzo(a)pyrene promotes the reaction [AHR protein binds to SOHLH1 promoter] (PMID 19654925)
- Benzo(a)pyrene promotes the reaction [AHR protein binds to SORCS3 promoter] (PMID 19654925)
- Benzo(a)pyrene promotes the reaction [AHR protein binds to SPATS2 promoter] (PMID 19654925)
- Benzo(a)pyrene promotes the reaction [AHR protein binds to SPN promoter] (PMID 19654925)
- Benzo(a)pyrene promotes the reaction [AHR protein binds to SPOCK3 promoter] (PMID 19654925)
- Benzo(a)pyrene promotes the reaction [AHR protein binds to SRGAP3 promoter] (PMID 19654925)
- Benzo(a)pyrene promotes the reaction [AHR protein binds to SRM promoter] (PMID 19654925)
- Benzo(a)pyrene promotes the reaction [AHR protein binds to SRRM3 promoter] (PMID 19654925)
- Benzo(a)pyrene promotes the reaction [AHR protein binds to SRSF2 promoter] (PMID 19654925)
- Benzo(a)pyrene promotes the reaction [AHR protein binds to SS18L1 promoter] (PMID 19654925)
- Benzo(a)pyrene promotes the reaction [AHR protein binds to SSPO promoter] (PMID 19654925)
- Benzo(a)pyrene promotes the reaction [AHR protein binds to SSTR5 promoter] (PMID 19654925)
- Benzo(a)pyrene promotes the reaction [AHR protein binds to ST6GAL2 promoter] (PMID 19654925)
- Benzo(a)pyrene promotes the reaction [AHR protein binds to STAC promoter] (PMID 19654925)
- Benzo(a)pyrene promotes the reaction [AHR protein binds to STK32A promoter] (PMID 19654925)
- Benzo(a)pyrene promotes the reaction [AHR protein binds to STK40 promoter] (PMID 19654925)
- Benzo(a)pyrene promotes the reaction [AHR protein binds to STRM promoter] (PMID 19654925)
- Benzo(a)pyrene promotes the reaction [AHR protein binds to SULT2B1 promoter] (PMID 19654925)
- Benzo(a)pyrene promotes the reaction [AHR protein binds to SUN5 promoter] (PMID 19654925)
- Benzo(a)pyrene promotes the reaction [AHR protein binds to SUSD2 promoter] (PMID 19654925)
- Benzo(a)pyrene promotes the reaction [AHR protein binds to SYCE1L promoter] (PMID 19654925)
- Benzo(a)pyrene promotes the reaction [AHR protein binds to SYPL1 promoter] (PMID 19654925)
- Benzo(a)pyrene promotes the reaction [AHR protein binds to TAC2 promoter] (PMID 19654925)
- Benzo(a)pyrene promotes the reaction [AHR protein binds to TBX10 promoter] (PMID 19654925)
- Benzo(a)pyrene promotes the reaction [AHR protein binds to TCAP promoter] (PMID 19654925)
- Benzo(a)pyrene promotes the reaction [AHR protein binds to TCF12 promoter] (PMID 19654925)
- Benzo(a)pyrene promotes the reaction [AHR protein binds to TCP11L2 promoter] (PMID 19654925)
- Benzo(a)pyrene promotes the reaction [AHR protein binds to TCTN2 promoter] (PMID 19654925)
- Benzo(a)pyrene promotes the reaction [AHR protein binds to TDH promoter] (PMID 19654925)
- Benzo(a)pyrene promotes the reaction [AHR protein binds to TDPOZ2 promoter] (PMID 19654925)
- Benzo(a)pyrene promotes the reaction [AHR protein binds to TDRD3 promoter] (PMID 19654925)
- Benzo(a)pyrene promotes the reaction [AHR protein binds to TEAD4 promoter] (PMID 19654925)
- Benzo(a)pyrene promotes the reaction [AHR protein binds to TEX22 promoter] (PMID 19654925)
- Benzo(a)pyrene promotes the reaction [AHR protein binds to TFR2 promoter] (PMID 19654925)
- Benzo(a)pyrene promotes the reaction [AHR protein binds to THBD promoter] (PMID 19654925)
- Benzo(a)pyrene promotes the reaction [AHR protein binds to TH promoter] (PMID 19654925)
- Benzo(a)pyrene promotes the reaction [AHR protein binds to TIEG3 promoter] (PMID 19654925)
- Benzo(a)pyrene promotes the reaction [AHR protein binds to TIGD5 promoter] (PMID 19654925)
- Benzo(a)pyrene promotes the reaction [AHR protein binds to TIMM10 promoter] (PMID 19654925)
- Benzo(a)pyrene promotes the reaction [AHR protein binds to TIMM50 promoter] (PMID 19654925)
- Benzo(a)pyrene promotes the reaction [AHR protein binds to TIPARP promoter] (PMID 21995607)
- Benzo(a)pyrene promotes the reaction [AHR protein binds to TJP3 promoter] (PMID 19654925)
- Benzo(a)pyrene promotes the reaction [AHR protein binds to TLR3 promoter] (PMID 19654925)
- Benzo(a)pyrene promotes the reaction [AHR protein binds to TM6SF2 promoter] (PMID 19654925)
- Benzo(a)pyrene promotes the reaction [AHR protein binds to TMC3 promoter] (PMID 19654925)
- Benzo(a)pyrene promotes the reaction [AHR protein binds to TMED9 promoter] (PMID 19654925)
- Benzo(a)pyrene promotes the reaction [AHR protein binds to TMEM108 promoter] (PMID 19654925)
- Benzo(a)pyrene promotes the reaction [AHR protein binds to TMEM132E promoter] (PMID 19654925)
- Benzo(a)pyrene promotes the reaction [AHR protein binds to TMEM161A promoter] (PMID 19654925)
- Benzo(a)pyrene promotes the reaction [AHR protein binds to TMEM255A promoter] (PMID 19654925)
- Benzo(a)pyrene promotes the reaction [AHR protein binds to TMPRSS5 promoter] (PMID 19654925)
- Benzo(a)pyrene promotes the reaction [AHR protein binds to TNFAIP2 promoter] (PMID 21995607)
- Benzo(a)pyrene promotes the reaction [AHR protein binds to TNFRSF4 promoter] (PMID 19654925)
- Benzo(a)pyrene promotes the reaction [AHR protein binds to TNNT3 promoter] (PMID 19654925)
- Benzo(a)pyrene promotes the reaction [AHR protein binds to TNS2 promoter] (PMID 19654925)
- Benzo(a)pyrene promotes the reaction [AHR protein binds to TOMM70A promoter] (PMID 19654925)
- Benzo(a)pyrene promotes the reaction [AHR protein binds to TPRKB promoter] (PMID 19654925)
- Benzo(a)pyrene promotes the reaction [AHR protein binds to TRAF5 promoter] (PMID 19654925)
- Benzo(a)pyrene promotes the reaction [AHR protein binds to TRAPPC6A promoter] (PMID 19654925)
- Benzo(a)pyrene promotes the reaction [AHR protein binds to TREX1 promoter] (PMID 19654925)
- Benzo(a)pyrene promotes the reaction [AHR protein binds to TRHR2 promoter] (PMID 19654925)
- Benzo(a)pyrene promotes the reaction [AHR protein binds to TRIB3 promoter] (PMID 19654925)
